MNXR164985: [histone H3]-dimethyl-L-lysine(9) demethylase

Reaction: a [histone H3]-L-lysine-9 (MNXM1089754) + 2 formaldehyde (MNXM1364673) + 2 CO2 (MNXM13) + 2 succinate (MNXM25) = a [histone H3] N6,N6-dimethyl-L-lysine-9 (MNXM1089756) + 2 2-oxoglutarate (MNXM1368744) + 2 O2 (MNXM735438)
Mass and charge balanced.
Compounds:
- a [histone H3]-L-lysine-9 (MNXM1089754; metacycM:Histone-H3-K9), C6H13N2O*2, charge 1, SMILES [*]N[C@@H](CCCC[NH3+])C([*])=O
- formaldehyde (MNXM1364673; chebi:16842), CH2O, charge 0, SMILES [H]C([H])=O
- CO2 (MNXM13; chebi:16526), CO2, charge 0, SMILES O=C=O
- succinate (MNXM25; chebi:30031), C4H4O4, charge -2, SMILES O=C([O-])CCC(=O)[O-]
- a [histone H3] N6,N6-dimethyl-L-lysine-9 (MNXM1089756; metacycM:Histone-H3-K9m2), C8H17N2O*2, charge 1, SMILES [*]N[C@@H](CCCC[NH+](C)C)C([*])=O
- 2-oxoglutarate (MNXM1368744; chebi:16810), C5H4O5, charge -2, SMILES O=C([O-])CCC(=O)C(=O)[O-]
- O2 (MNXM735438; chebi:15379), O2, charge 0, SMILES O=O
EC numbers: 1.14.11.65 ([histone H3]-dimethyl-L-lysine(9) demethylase)

The same reaction in each source database:
- MetaCyc RXN-20641: a [histone H3] N6,N6-dimethyl-L-lysine-9 + 2 2-oxoglutarate + 2 dioxygen => a [histone H3]-L-lysine-9 + 2 formaldehyde + 2 succinate + 2 CO2
